Curated chemical-gene interactions, Comparative Toxicogenomics Database
Organism: Caenorhabditis elegans

Effects on cell and tissue processes:
- the compound affects multicellular organismal locomotion, in Body Regions (PMID 36758510)
- the compound results in decreased sexual reproduction (PMID 27566445)

Compound: tetrabromobisphenol A (MeSH C020806)
